MNXR204295: reaction in the MetaNetX namespace

Reaction: UDP (MNXM1102128) + beta-GalCer (MNXM1508560) = UDP-alpha-D-galactose (MNXM1104754) + (3R,4S,5S,6R)-2-{[(4E)-2-amino-3-hydroxyoctadec-4-en-1-yl]oxy}-6-(hydroxymethyl)oxane-3,4,5-triol (MNXM1371888)
Not balanced or not checked.
Compounds:
- UDP (MNXM1102128; chebi:58223), C9H11N2O12P2, charge -3, SMILES O=C1C=CN([C@@H]2O[C@H](COP(=O)([O-])OP(=O)([O-])[O-])[C@@H](O)[C@H]2O)C(=O)N1
- beta-GalCer (MNXM1508560; hmdb:HMDB0249129), C48H93NO8, charge 0, SMILES CCCCCCCCCCCCCC=CC(O)C(COC1OC(CO)C(O)C(O)C1O)NC(=O)CCCCCCCCCCCCCCCCCCCCCCC
- UDP-alpha-D-galactose (MNXM1104754; chebi:66914), C15H22N2O17P2, charge -2, SMILES O=C1C=CN([C@@H]2O[C@H](COP(=O)([O-])OP(=O)([O-])O[C@H]3O[C@H](CO)[C@H](O)[C@H](O)[C@H]3O)[C@@H](O)[C@H]2O)C(=O)N1
- (3R,4S,5S,6R)-2-{[(4E)-2-amino-3-hydroxyoctadec-4-en-1-yl]oxy}-6-(hydroxymethyl)oxane-3,4,5-triol (MNXM1371888; chebi:185325), C24H47NO7, charge 0, SMILES CCCCCCCCCCCCC/C=C/C(O)C(N)COC1O[C@H](CO)[C@@H](O)[C@H](O)[C@H]1O

The same reaction in each source database:
- VMH B3GNT39g: UDP-D-galactose(2-) + D-glucosyl-N-acylsphingosine => h + galactosyl glucosyl ceramide + UDP
- VMH HMR_0765: D-glucosyl-N-acylsphingosine + UDP-D-galactose(2-) => h + UDP + galactosyl glucosyl ceramide
